Glycan: (Glc)1 (GlcA)1 (GlcA2Me)1 (GlcANAc)1 (Man)1 (Man2Me)1 (Rha2Me)1 (Ser)1
KEGG glycan G08118

[Properties]
- Mass: 1244.1 (Ser)
- Composition: (Glc)1 (GlcA)1 (GlcA2Me)1 (GlcANAc)1 (Man)1 (Man2Me)1 (Rha2Me)1 (Ser)1

[Cross-references]
- CCSD:
- GlyTouCan: G06297OI
- JCGGDB: JCGG-STR001154
